Pathway figure: Fluxes correlation network of compatible solute and main carbon and nitrogen metabolism pathways at low (a) and high (b) salinity
Paper: Insights into metabolic osmoadaptation of the ectoines-producer bacterium Chromohalobacter salexigens through a high-quality genome scale metabolic model. Francine Piubeli, et al. Microb Cell Fact. 2018;17:2. PMC5759318, F8
Automatic matches of the figure's words to Homo sapiens gene names (unchecked): F9, SLTM, TYR, TYRP1, AKR1B10

Caption: Fluxes correlation network of compatible solute and main carbon and nitrogen metabolism pathways at low (a) and high (b) salinity. Each node represents a metabolic reaction and each edge represents an observed correlation (with Spearman Rank correlation value larger than 0.7). The adjacency matrix was visualized in CYTOSCAPE (3.2). Nodes were grouped according to their membership to different pathway subsystems and some reactions/enzymes was specified. Aspk aspartate kinase, AsD aspartate semialdehyde dehydrogenase, C fix carbon fixation, Ict isocitrate lyase, Ms malate synthase, PP pentoses phosphate, Ppc phosphoenolpyruvate carboxylase
